Reaction: 1-Aminopropan-2-ol + Adenosyl cobyrinate hexaamide <-> Adenosyl cobinamide (SABIO-RK)